Phosphonate metabolism (SEED subsystem)

A scenario is the conversion of a defined substrate into a defined product. Each reaction list is pooled over the scenarios named above it and their alternative paths, so a single conversion may use only some of its reactions.

Scenario: Aminoethylphosphonate to Acetaldehyde
  Pyruvate + Ciliatine <=> L-Alanine + Phosphonoacetaldehyde (EC 2.6.1.37)
  H2O + Phosphonoacetaldehyde => Phosphate + H+ + Acetaldehyde (EC 3.11.1.1)